Curated chemical-gene interactions, Comparative Toxicogenomics Database
Organism: organism not stated

The compound results in increased activity of protein:
- TRPA1 (PMID 20601631)

Compound: methyl isocyanate (MeSH C008461)
